Organism: Homo sapiens
Source: UniProt location, location

Members (5703):
113, A1CF, AAAS, AACS, AAGAB, AAMDC, AAMP, AANAT, AARS1, AARSD1, AASDHPPT, AATK, ABCA7, ABCB1, ABCB4, ABCE1, ABCF1, ABHD14A, ABHD14B, ABHD5, ABHD8, ABI1, ABI2, ABI3, ABL1, ABL2, ABLIM1, ABLIM2, ABLIM3, ABRA, ABRAXAS2, ABTB1, ACACA, ACAT2, ACBD6, ACE, ACE2, ACLY, ACO1, ACOT1, ACOT11, ACOT12, ACOT13, ACOT7, ACOT7L, ACP1, ACP3, ACSBG1, ACSBG2, ACSS2
ACTA1, ACTA2, ACTB, ACTBL2, ACTC1, ACTG1, ACTG2, ACTL7A, ACTL7B, ACTL8, ACTL9, ACTMAP, ACTN1, ACTN2, ACTN4, ACTR10, ACTR1A, ACTR1B, ACTR2, ACTR3, ACTR3B, ACTR5, ACTR6, ACTRT1, ACTRT2, ACTRT3, ACY1, ACY3, ADA, ADAD2, ADAM10, ADAP1, ADAP2, ADAR, ADCY1, ADCY10, ADCY2, ADCY3, ADCY4, ADD1, ADD2, ADD3, ADH1A, ADH1B, ADH1C, ADH4, ADH5, ADH6, ADH7, ADI1
ADK, ADPRHL1, ADPRS, ADRA1A, ADRA1B, ADRM1, ADSS1, ADSS2, AEBP1, AFAP1, AFAP1L1, AFAP1L2, AFG2A, AFG2B, AFMID, AFTPH, AGAP1, AGAP2, AGAP3, AGBL1, AGBL2, AGBL3, AGBL4, AGBL5, AGGF1, AGL, AGO1, AGO2, AGO3, AGO4, AGTPBP1, AHCTF1, AHCY, AHCYL1, AHCYL2, AHI1, AHR, AHRR, AHSA1, AHSP, AICDA, AIF1, AIF1L, AIFM1, AIFM2, AIM2, AIMP1, AIMP2, AIP, AIPL1
AIRE, AIRIM, AJUBA, AK1, AK5, AK6, AK7, AK8, AK9, AKAP10, AKAP11, AKAP12, AKAP13, AKAP14, AKAP7, AKAP8, AKAP8L, AKAP9, AKIRIN2, AKNA, AKR1A1, AKR1B1, AKR1B15, AKR1C1, AKR1C2, AKR1C3, AKR1C4, AKR1C8, AKR1D1, AKR1E2, AKR7A2, AKR7A3, AKT1, AKT1S1, AKT2, AKT3, AKTIP, ALAD, ALDH1A1, ALDH1A2, ALDH1A3, ALDH1L1, ALDH3A1, ALDH7A1, ALDH8A1, ALDH9A1, ALDOA, ALDOB, ALKBH3, ALKBH4
ALKBH6, ALKBH8, ALMS1, ALOX12, ALOX12B, ALOX15, ALOX5, ALOXE3, ALPK1, ALS2CL, ALYREF, AMBP, AMBRA1, AMER1, AMOTL2, AMPH, ANAPC11, ANAPC16, ANAPC5, ANAPC7, ANG, ANK1, ANK2, ANK3, ANKFY1, ANKHD1, ANKLE1, ANKRA2, ANKRD16, ANKRD17, ANKRD2, ANKRD28, ANKRD33, ANKRD34B, ANKRD37, ANKRD45, ANKRD53, ANKRD54, ANKRD9, ANKS1A, ANKS1B, ANKS3, ANKS6, ANKZF1, ANLN, ANP32A, ANP32B, ANP32E, ANXA1, ANXA11
ANXA6, AOC2, AOPEP, AOX1, AP1G1, AP3D1, AP5M1, AP5S1, AP5Z1, APAF1, APBA1, APBA3, APBB1, APBB1IP, APBB3, APC, APC2, APEH, APEX1, APEX2, API5, APIP, APLF, APLP1, APOB, APOBEC1, APOBEC3A, APOBEC3C, APOBEC3D, APOBEC3F, APOBEC3G, APOBEC3H, APOL2, APOL3, APOL5, APOL6, APPBP2, APPL1, APPL2, APRT, AR, ARAP1, ARAP2, ARAP3, ARB2A, ARC, ARCN1, ARF3, ARF5, ARF6
ARFGAP1, ARFGAP2, ARFGAP3, ARFGEF1, ARFGEF2, ARFGEF3, ARG1, ARHGAP1, ARHGAP10, ARHGAP15, ARHGAP17, ARHGAP18, ARHGAP21, ARHGAP22, ARHGAP24, ARHGAP27, ARHGAP32, ARHGAP35, ARHGAP4, ARHGAP45, ARHGAP5, ARHGAP6, ARHGDIA, ARHGDIB, ARHGDIG, ARHGEF1, ARHGEF10L, ARHGEF11, ARHGEF12, ARHGEF16, ARHGEF18, ARHGEF2, ARHGEF25, ARHGEF28, ARHGEF3, ARHGEF4, ARHGEF40, ARHGEF5, ARHGEF7, ARHGEF9, ARID3A, ARID4B, ARIH1, ARIH2, ARL13B, ARL14EP, ARL16, ARL2, ARL2BP, ARL3
ARL4A, ARL4C, ARL4D, ARL6, ARL6IP5, ARL8A, ARL8B, ARMC1, ARMC5, ARMC8, ARMC9, ARMCX3, ARMH3, ARMS2, ARPC1A, ARPC1B, ARPC2, ARPC3, ARPC4, ARPC5, ARPC5L, ARPP19, ARPP21, ARRB1, ARRB2, ARRDC3, ARVCF, AS3MT, ASAP1, ASAP2, ASAP3, ASB1, ASB10, ASB2, ASB3, ASB4, ASB6, ASB8, ASCC3, ASDURF, ASF1B, ASIC3, ASPA, ASPM, ASPSCR1, ASRGL1, ASS1, ASTL, ASTN2, ASZ1
ATAT1, ATCAY, ATE1, ATF2, ATF4, ATF5, ATG10, ATG101, ATG12, ATG13, ATG14, ATG16L1, ATG16L2, ATG3, ATG4A, ATG4B, ATG4C, ATG4D, ATG5, ATG7, ATIC, ATM, ATN1, ATOH8, ATP6V1A, ATP6V1B2, ATP6V1D, ATXN1, ATXN10, ATXN2, ATXN2L, ATXN7, ATXN7L3B, ATXN8OS, AUNIP, AURKA, AURKB, AURKC, AUTS2, AVIL, AXDND1, AXIN1, AXIN2, AZI2, AZIN2, B3GNTL1, B9D1, B9D2, BAALC, BAAT
BABAM1, BABAM2, BACH2, BAD, BAG1, BAG3, BAG4, BAG6, BAIAP2, BAIAP2L1, BAIAP3, BANF1, BANF2, BANP, BAP1, BARGIN, BATF, BAX, BBIP1, BBLN, BBOF1, BBOX1, BBS1, BBS2, BBS4, BBS5, BBS7, BBS9, BCAR1, BCAR3, BCAS1, BCAS3, BCAS4, BCAT1, BCCIP, BCDIN3D, BCL10, BCL11A, BCL2, BCL2A1, BCL2L1, BCL2L10, BCL2L14, BCL3, BCLAF1, BCO1, BDH2, BECN1, BECN2, BEGAIN
BEX1, BEX2, BEX3, BEX4, BEX5, BFSP1, BFSP2, BHLHA9, BHLHE40, BHMT, BICC1, BICD2, BICDL1, BID, BIN1, BIN2, BIN3, BIRC2, BIRC3, BIRC5, BIRC6, BIRC7, BIRC8, BIVM, BLCAP, BLID, BLMH, BLNK, BLOC1S1, BLOC1S2, BLOC1S3, BLOC1S4, BLOC1S6, BLTP3B, BLVRA, BLVRB, BMAL1, BMI1, BMX, BNC1, BNIP2, BOD1, BOD1L2, BOK, BOLA2, BOLL, BPIFB3, BPIFB4, BPTF, BRAF
BRAP, BRAT1, BRCA1, BRCA2, BRCC3, BRI3, BRINP1, BRIP1, BRK1, BRMS1, BRPF1, BRSK1, BRSK2, BRWD1, BSN, BSPRY, BST2, BTBD1, BTBD10, BTBD2, BTBD3, BTBD6, BTF3, BTK, BTRC, BUB1B, BUD23, BYSL, BZW2, C10orf90, C11orf21, C11orf54, C11orf96, C11orf97, C12orf57, C19orf12, C1D, C1QBP, C1orf198, C20orf203, C2CD3, C2CD5, C3orf22, C4orf46, C6orf89, C8orf17, C9orf50, C9orf72, CA1, CA2
CA3, CA7, CAB39, CABCOCO1, CABLES1, CABP1, CABP2, CABP4, CABP5, CABP7, CABS1, CABYR, CACNA1G, CACNB3, CACTIN, CACYBP, CAD, CADPS2, CALCOCO1, CALCOCO2, CALD1, CALM1, CALM2, CALM3, CALML6, CALN1, CALR, CAMK1, CAMK1D, CAMK1G, CAMK2B, CAMK2N2, CAMK4, CAMKK1, CAMKK2, CAMKMT, CAMSAP1, CAMSAP2, CAMSAP3, CAMTA1, CAND1, CAPG, CAPN1, CAPN2, CAPN3, CAPN6, CAPN8, CAPNS1, CAPNS2, CAPRIN1
CAPRIN2, CAPS, CAPSL, CAPZA1, CAPZA3, CAPZB, CARD10, CARD11, CARD14, CARD17P, CARD8, CARD9, CARHSP1, CARM1, CARMIL1, CARMIL2, CARMIL3, CARNMT1, CARS1, CASC3, CASK, CASKIN1, CASKIN2, CASP1, CASP14, CASP3, CASP4, CASP6, CASP7, CASP8, CASP8AP2, CASS4, CASTOR1, CASTOR2, CATIP, CAV2, CAVIN1, CAVIN2, CAVIN3, CAVIN4, CBL, CBLB, CBLL1, CBLL2, CBR1, CBR3, CBS, CBY1, CC2D1A, CC2D2A
CCAR1, CCAR2, CCDC102B, CCDC112, CCDC116, CCDC117, CCDC120, CCDC124, CCDC125, CCDC13, CCDC134, CCDC14, CCDC141, CCDC146, CCDC15, CCDC172, CCDC18, CCDC181, CCDC22, CCDC28B, CCDC38, CCDC39, CCDC40, CCDC42, CCDC50, CCDC57, CCDC6, CCDC61, CCDC62, CCDC65, CCDC66, CCDC68, CCDC69, CCDC78, CCDC8, CCDC81, CCDC85B, CCDC88A, CCDC88B, CCDC88C, CCDC89, CCDC92, CCHCR1, CCIN, CCM2, CCN3, CCNA2, CCNB1, CCND1, CCND2
CCND3, CCNDBP1, CCNF, CCNG2, CCNO, CCNT2, CCP110, CCS, CCSAP, CCSER2, CCT2, CCT3, CCT4, CCT5, CCT6A, CCT6B, CCT7, CCT8, CCT8L1P, CCT8L2, CD2AP, CD2BP2, CD302, CD5L, CDADC1, CDAN1, CDC123, CDC14A, CDC16, CDC20, CDC20B, CDC25B, CDC27, CDC34, CDC37, CDC37L1, CDC42, CDC42BPA, CDC42BPB, CDC42BPG, CDC42EP1, CDC42EP2, CDC42EP3, CDC42EP4, CDC42EP5, CDC42SE1, CDC42SE2, CDC5L, CDC6, CDCA3
CDCA5, CDCA7, CDCA7L, CDCA8, CDH1, CDH13, CDH5, CDIN1, CDK1, CDK10, CDK11A, CDK11B, CDK14, CDK16, CDK19, CDK2, CDK20, CDK2AP2, CDK4, CDK5, CDK5RAP2, CDK5RAP3, CDK6, CDK7, CDK9, CDKL1, CDKL2, CDKL3, CDKL4, CDKL5, CDKN1A, CDKN1B, CDKN2A, CDKN2B, CDKN2D, CDKN3, CDV3, CEBPB, CEFIP, CELF1, CELF2, CELF3, CELF4, CELF5, CELF6, CEMIP, CEMP1, CENATAC, CENPE, CENPF
CENPM, CENPU, CENPV, CEP104, CEP112, CEP120, CEP126, CEP128, CEP131, CEP135, CEP152, CEP162, CEP164, CEP170, CEP170B, CEP19, CEP192, CEP20, CEP250, CEP290, CEP295, CEP350, CEP41, CEP43, CEP44, CEP55, CEP57, CEP57L1, CEP63, CEP68, CEP70, CEP72, CEP76, CEP78, CEP83, CEP85, CEP85L, CEP89, CEP95, CEP97, CERK, CERKL, CERT1, CES1, CETN1, CETN2, CETN3, CFAP100, CFAP107, CFAP119
CFAP126, CFAP141, CFAP144, CFAP144P1, CFAP157, CFAP161, CFAP184, CFAP20, CFAP206, CFAP210, CFAP221, CFAP251, CFAP263, CFAP276, CFAP298, CFAP299, CFAP300, CFAP36, CFAP410, CFAP418, CFAP43, CFAP44, CFAP45, CFAP46, CFAP47, CFAP52, CFAP53, CFAP54, CFAP57, CFAP58, CFAP61, CFAP65, CFAP68, CFAP70, CFAP73, CFAP74, CFAP77, CFAP90, CFAP91, CFAP95, CFAP96, CFL1, CFL2, CGAS, CHAC1, CHAC2, CHAF1B, CHAMP1, CHCHD3, CHCT1
CHD1, CHD3, CHD4, CHD9, CHEK1, CHERP, CHI3L1, CHKA, CHM, CHML, CHMP1A, CHMP1B, CHMP2B, CHMP3, CHMP4B, CHMP4C, CHMP5, CHMP7, CHODL, CHP1, CHP2, CHPF, CHRDL2, CHUK, CIAO1, CIAO2A, CIAO2B, CIAPIN1, CIB1, CIB2, CIBAR1, CIBAR2, CILK1, CIMAP1A, CIMAP3, CIMIP2A, CIMIP2B, CIMIP2C, CIMIP3, CIP2A, CIPC, CIR1, CIRBP, CIT, CITED1, CITED4, CKAP2, CKAP2L, CKAP4, CKAP5
CKB, CKM, CLASP1, CLASP2, CLC, CLEC11A, CLEC7A, CLIC1, CLIC2, CLIC3, CLIC4, CLIC5, CLIC6, CLINT1, CLIP1, CLIP2, CLIP3, CLK3, CLLU1, CLNK, CLNS1A, CLOCK, CLTA, CLTC, CLUH, CLXN, CMAHP, CMBL, CMIP, CMPK1, CMTM8, CMTR2, CMYA5, CNBD2, CNBP, CNDP2, CNEP1R1, CNFN, CNKSR1, CNKSR2, CNKSR3, CNOT1, CNOT10, CNOT11, CNOT2, CNOT3, CNOT4, CNOT6, CNOT6L, CNOT7
CNOT8, CNOT9, CNTD1, CNTF, CNTLN, CNTRL, CNTROB, COASY, COBL, COG4, COG5, COL21A1, COL22A1, COLEC10, COMMD1, COMMD10, COMMD2, COMMD3, COMMD4, COMMD5, COMMD6, COMMD8, COMT, COP1, COPA, COPB1, COPB2, COPE, COPG1, COPG2, COPS2, COPS3, COPS4, COPS5, COPS6, COPS7A, COPS7B, COPS8, COPS9, COPZ1, COPZ2, COQ8B, CORO1A, CORO1B, CORO1C, CORO2B, CORO7, COTL1, COX17, COX19
CPAP, CPEB1, CPEB2, CPEB3, CPEB4, CPLANE2, CPLX1, CPLX2, CPNE1, CPNE2, CPNE3, CPNE6, CPNE7, CPPED1, CPSF6, CPSF7, CPTP, CR1L, CRABP1, CRABP2, CRACD, CRACR2A, CRADD, CRB2, CRBN, CREBBP, CREM, CRIP3, CRIPT, CRK, CRLF3, CRMP1, CRNN, CROCC, CRPPA, CRTC1, CRTC2, CRTC3, CRY1, CRY2, CRYAA, CRYAB, CRYL1, CRYM, CRYZ, CSAG1, CSDC2, CSDE1, CSE1L, CSK
CSNK1A1, CSNK1A1L, CSNK1D, CSNK1E, CSNK1G1, CSNK1G2, CSNK1G3, CSNK2A2, CSPP1, CSRP3, CST7, CSTA, CSTB, CSTPP1, CT55, CTAG1B, CTBP1, CTCFL, CTDP1, CTH, CTIF, CTNNA1, CTNNA2, CTNNA3, CTNNAL1, CTNNB1, CTNNBIP1, CTNNBL1, CTNND1, CTPS1, CTSG, CTTN, CTTNBP2, CTTNBP2NL, CTU1, CTU2, CUEDC2, CUL3, CUL4B, CUL7, CUL9, CUTC, CXXC4, CXXC5, CYB5A, CYB5D1, CYB5R3, CYFIP1, CYFIP2, CYGB
CYLC1, CYLC2, CYLD, CYP1A1, CYP2D7, CYREN, CYS1, CYTH1, CYTH2, CYTH3, CYTIP, DAAM1, DAB1, DAB2, DAB2IP, DACT1, DAG1, DAO, DAOA, DAPK1, DAPK2, DAPK3, DAPP1, DARS1, DAW1, DAXX, DAZ1, DAZ2, DAZ3, DAZ4, DAZAP1, DAZAP2, DAZL, DBN1, DBNL, DCAF1, DCAF12, DCAF4L1, DCAF7, DCAF8, DCANP1, DCDC1, DCDC2, DCDC2C, DCLK2, DCLK3, DCLRE1B, DCP1A, DCP1B, DCP2
DCPS, DCTN1, DCTN2, DCTN3, DCTN4, DCTN5, DCTN6, DCTPP1, DCUN1D1, DCUN1D2, DCUN1D3, DCUN1D5, DCX, DDAH2, DDB1, DDHD1, DDHD2, DDI2, DDIAS, DDIT3, DDIT4, DDIT4L, DDN, DDO, DDT, DDTL, DDX1, DDX10, DDX11, DDX17, DDX19A, DDX19B, DDX20, DDX21, DDX24, DDX25, DDX39A, DDX39B, DDX3X, DDX3Y, DDX4, DDX41, DDX42, DDX5, DDX50, DDX59, DDX6, DDX60, DEAF1, DEDD
DEF6, DENND1B, DENND1C, DENND2A, DENND2B, DENND2D, DENND3, DENND4C, DENND6A, DENND6B, DENR, DEPDC5, DEPP1, DERA, DES, DESI1, DESI2, DEUP1, DFFA, DFFB, DGAT2, DGKA, DGKB, DGKD, DGKE, DGKG, DGKH, DGKI, DGKQ, DGKZ, DHFR, DHX16, DHX29, DHX30, DHX33, DHX36, DHX37, DHX58, DHX9, DIABLO, DIAPH1, DIAPH2, DIAPH3, DICER1, DIDO1, DIS3, DIS3L, DIS3L2, DISC1, DIXDC1
DKC1, DLC1, DLEC1, DLG1, DLG4, DLG5, DLGAP5, DLK1, DLX3, DMAP1, DMD, DMP1, DMPK, DMTN, DMWD, DNAAF1, DNAAF11, DNAAF19, DNAAF2, DNAAF3, DNAAF4, DNAAF5, DNAAF6, DNAAF8, DNAH1, DNAH10, DNAH11, DNAH12, DNAH14, DNAH17, DNAH2, DNAH3, DNAH5, DNAH6, DNAH7, DNAH8, DNAH9, DNAI1, DNAI2, DNAI3, DNAI4, DNAI7, DNAJA1, DNAJA3, DNAJB1, DNAJB2, DNAJB4, DNAJB6, DNAJC12, DNAJC17
DNAJC2, DNAJC21, DNAJC24, DNAJC5, DNAJC7, DNAJC9, DNAL1, DNAL4, DNALI1, DNASE1L2, DND1, DNM1L, DNM2, DNM3, DNMBP, DNMT3A, DNPEP, DNPH1, DOC2B, DOCK1, DOCK10, DOCK2, DOCK3, DOCK4, DOCK5, DOCK6, DOCK8, DOK1, DOK3, DPF1, DPF2, DPH1, DPH3, DPP3, DPP8, DPP9, DPPA3, DPPA5, DPYD, DPYSL2, DPYSL3, DPYSL4, DPYSL5, DRC1, DRC12, DRC3, DRC7, DRG1, DRG2, DROSHA
DSC3, DSG1, DSG2, DSG3, DSP, DST, DSTYK, DTD1, DTD2, DTL, DTNA, DTNB, DTNBP1, DTWD2, DTX1, DTX2, DTX3, DTX3L, DTX4, DUS1L, DUS2, DUSP10, DUSP12, DUSP13A, DUSP15, DUSP16, DUSP18, DUSP21, DUSP22, DUSP23, DUSP26, DUSP29, DUSP3, DUSP6, DUSP7, DUSP8, DUSP9, DUX4, DUX4L9, DVL1, DVL1P1, DVL2, DVL3, DYDC1, DYM, DYNC1H1, DYNC1I1, DYNC1I2, DYNC1LI1, DYNC1LI2
DYNC2H1, DYNC2I1, DYNC2I2, DYNC2LI1, DYNLL1, DYNLL2, DYNLRB1, DYNLRB2, DYNLT1, DYNLT2, DYNLT3, DYNLT4, DYRK2, DYRK3, DYRK4, DZANK1, DZIP1, DZIP1L, DZIP3, E4F1, EAPP, ECD, ECHDC1, ECPAS, ECRG4, ECSCR, ECSIT, ECT2, EDARADD, EDC3, EDC4, EDF1, EEA1, EEF1A1, EEF1A1P5, EEF1AKMT1, EEF1AKMT2, EEF1AKMT3, EEF1E1, EEF2, EEF2KMT, EEFSEC, EEIG1, EFCAB2, EFCAB6, EFCAB9, EFHB, EFHC1, EFHC2, EFR3A
EFR3B, EGLN1, EGLN3, EGR1, EHBP1, EHD2, EI24, EID1, EID3, EIF1, EIF1AX, EIF1AY, EIF2AK2, EIF2AK4, EIF2B1, EIF2B2, EIF2B3, EIF2B4, EIF2B5, EIF2D, EIF2S1, EIF2S2, EIF2S3, EIF3A, EIF3B, EIF3C, EIF3CL, EIF3D, EIF3E, EIF3F, EIF3G, EIF3H, EIF3I, EIF3J, EIF3K, EIF3L, EIF3M, EIF4A1, EIF4A3, EIF4E, EIF4E2, EIF4EBP1, EIF4EBP2, EIF4EBP3, EIF4ENIF1, EIF4G1, EIF4H, EIF5, EIF5A, EIF5A2
EIF5AL1, EIF5B, EIF6, ELAC1, ELAVL1, ELAVL4, ELF3, ELMO1, ELMO2, ELMO3, ELMOD3, ELP1, ELP2, ELP3, ELP4, ELP5, ELP6, EML1, EML2, EML3, EML4, EML5, EML6, EMP2, EMX1, ENAH, ENC1, ENDOV, ENGASE, ENKD1, ENKUR, ENO1, ENO2, ENO3, ENOPH1, ENSA, ENTR1, EP300, EPB41, EPB41L1, EPB41L2, EPB41L3, EPB41L4A, EPB41L4B, EPB41L5, EPB42, EPC1, EPG5, EPHX2, EPM2A
EPN1, EPN2, EPN3, EPPK1, EPRS1, EPS15, EPS8, EPS8L1, EPS8L2, EPS8L3, ERC1, ERC2, ERCC1, ERCC2, ERCC6L2, ERG, ERGIC2, ERI1, ERICH3, ERMAP, ERMN, ERRFI1, ERVK-16, ERVK-19, ERVK-21, ERVK-25, ERVK-6, ERVK-8, ERVK-9, ESD, ESPL1, ESPN, ESR1, ESRRA, ESRRB, ESX1, ETF1, ETFBKMT, ETHE1, ETNK1, ETS1, EVC, EVC2, EVI5, EVL, EVPL, EWSR1, EXD1, EXO5, EXOC1
EXOC3, EXOC4, EXOC5, EXOC6, EXOC7, EXOC8, EXOSC1, EXOSC10, EXOSC2, EXOSC3, EXOSC4, EXOSC5, EXOSC6, EXOSC7, EXOSC8, EXOSC9, EYA1, EYA2, EYA3, EYA4, EYS, EZHIP, EZR, F13A1, F8A3, FAAH, FABP1, FABP2, FABP3, FABP4, FABP5, FABP6, FABP7, FABP9, FADD, FAF2, FAHD1, FAIM, FAM107A, FAM110A, FAM110B, FAM110C, FAM111A, FAM114A1, FAM120A, FAM161A, FAM168B, FAM184A, FAM193B, FAM210A
FAM220A, FAM234B, FAM47E, FAM72A, FAM81A, FAM83A, FAM83B, FAM83C, FAM83D, FAM83E, FAM83G, FAM83H, FAM89B, FAM98B, FAM9B, FANCA, FANCC, FANCG, FANCI, FANCL, FANK1, FARP1, FARSA, FARSB, FASN, FAU, FAXDC2, FBF1, FBLIM1, FBP2, FBXL13, FBXL14, FBXL15, FBXL17, FBXL19, FBXL20, FBXL21P, FBXL22, FBXL3, FBXL4, FBXL5, FBXL7, FBXO10, FBXO2, FBXO22, FBXO31, FBXO32, FBXO38, FBXO4, FBXO40
FBXO5, FBXO6, FBXO7, FBXO9, FBXW11, FBXW5, FBXW8, FCGR2C, FCHSD1, FCHSD2, FCRLA, FCRLB, FDPS, FEM1A, FEM1B, FER, FERMT1, FERMT2, FERRY3, FES, FEZ1, FGD1, FGD2, FGD3, FGD4, FGD5, FGD6, FGF1, FGF13, FGFR1, FGFR1OP2, FGR, FH, FHIT, FHL1, FHL2, FHL3, FHOD1, FHOD3, FIGN, FIGNL1, FIGNL2, FILIP1, FILIP1L, FIRRM, FIZ1, FKBP15, FKBP1A, FKBP1B, FKBP4
FKBP5, FKBP6, FKRP, FKTN, FLACC1, FLAD1, FLCN, FLG2, FLII, FLNA, FLNB, FLNC, FLRT1, FLT4, FMN1, FMN2, FMNL1, FMNL2, FMNL3, FMR1, FNBP1, FNBP1L, FNIP1, FNIP2, FOCAD, FOLH1B, FOS, FOXA2, FOXK1, FOXK2, FOXO1, FOXO3, FOXO3B, FOXO4, FOXO6, FOXP3, FOXR1, FPGS, FPGT, FRAT1, FRG1, FRK, FRMD4A, FRMD4B, FRMD6, FRMD8, FRMPD1, FRMPD2, FRY, FSCN1
FSCN2, FSCN3, FSD1, FSD2, FTCD, FTH1, FTL, FTO, FTSJ1, FUZ, FXN, FXR1, FXR2, FYB1, FYN, FZR1, G2E3, G3BP1, G3BP2, G6PD, GAB2, GABARAP, GABARAPL1, GABARAPL3, GAD2, GAK, GALM, GAN, GAP43, GAPDH, GAPDHS, GARRE1, GARS1, GAS2, GAS2L1, GAS2L2, GAS2L3, GAS7, GAS8, GBA3, GBF1, GBP1, GBP2, GBP3, GBP4, GBP5, GCA, GCC1, GCC2, GCH1
GCHFR, GCK, GCKR, GCN1, GCSAM, GDAP1, GDF3, GDI1, GDI2, GDPD1, GDPD2, GDPD3, GDPD5, GDPGP1, GEMIN2, GEMIN4, GEMIN5, GEMIN6, GEMIN7, GEMIN8, GET3, GET4, GFAP, GFER, GGNBP1, GGPS1, GGT2P, GID8, GIMAP4, GIMAP6, GIMAP7, GIMAP8, GINS4, GIPC1, GIPC2, GIT1, GK, GK2, GK3, GK5, GLB1, GLE1, GLG1, GLI1, GLI2, GLI3, GLIS2, GLRB, GLRX, GLRX3
GLS, GLTP, GLUL, GLYCTK, GMEB1, GMEB2, GMNN, GMPPA, GMPPB, GMPS, GNA11, GNA12, GNA13, GNAI1, GNAI2, GNAI3, GNAT3, GNB1L, GNB2, GNE, GNMT, GNPDA1, GNPDA2, GOLGA2, GOLGA3, GOLGA4, GOPC, GORAB, GOT1, GOT1L1, GPATCH3, GPBP1, GPCPD1, GPD1, GPD1L, GPER1, GPHN, GPI, GPN1, GPR88, GPRASP1, GPRASP3, GPS1, GPS2, GPSM1, GPSM2, GPSM3, GPT, GPX1, GPX2
GPX4, GRAP2, GRB10, GRB14, GRB2, GRB7, GRIN2B, GRIP1, GRIP2, GRK2, GRK4, GRK5, GSDMA, GSDMB, GSDMC, GSDMD, GSDME, GSK3B, GSKIP, GSN, GSPT2, GSR, GSTA1, GSTA2, GSTA3, GSTA4, GSTA5, GSTCD, GSTM1, GSTM2, GSTM3, GSTM4, GSTM5, GSTO1, GSTP1, GSTT1, GSTT2, GSTT2B, GSTT4, GSTZ1, GSX2, GTDC1, GTF2H5, GTF2I, GTPBP1, GTPBP3, GTSE1, GTSF1, GUCY1A1, GUCY1A2
GUCY1B1, GUCY1B2, GUK1, GULP1, GVINP1, GYG1, GYG2, GZF1, H1-8, HAAO, HABP4, HACE1, HAGH, HAP1, HAPSTR1, HARBI1, HARS1, HASPIN, HAT1, HAUS1, HAUS2, HAUS3, HAUS4, HAUS5, HAUS6, HAUS7, HAUS8, HAX1, HBS1L, HCFC1, HCFC1R1, HCFC2, HCK, HCLS1, HDAC10, HDAC2, HDAC3, HDAC4, HDAC5, HDAC6, HDAC7, HDAC8, HDGF, HDGFL2, HDLBP, HEATR5B, HEBP1, HEBP2, HECTD3, HECW1
HECW2, HELB, HELZ2, HENMT1, HEPACAM, HEPACAM2, HEPN1, HERC1, HERC2, HERC3, HERC4, HERC5, HERC6, HERV-K104, HERVK, HEXD, HEXIM1, HGS, HHEX, HID1, HIF1A, HIF1AN, HIF3A, HIKESHI, HINT1, HINT3, HIP1, HIP1R, HIPK1, HIPK2, HIPK3, HIPK4, HIVEP1, HIVEP3, HK1, HK2, HKDC1, HLCS, HLTF, HMBOX1, HMBS, HMCN1, HMGB1, HMGB2, HMGB3, HMGCLL1, HMGCS1, HMGN1, HMGN2, HMMR
HNMT, HNRNPA1, HNRNPA1L2, HNRNPA2B1, HNRNPAB, HNRNPD, HNRNPDL, HNRNPK, HNRNPL, HNRNPR, HNRNPU, HOATZ, HOMER1, HOMER2, HOMER3, HOOK1, HOOK2, HOOK3, HOPX, HOXA9, HPCA, HPD, HPGD, HPGDS, HPRT1, HPS3, HPS5, HPS6, HSD17B1, HSD17B14, HSF1, HSF2, HSF2BP, HSFX2, HSFY2, HSH2D, HSP90AA1, HSP90AA2P, HSP90AA4P, HSP90AA5P, HSP90AB1, HSP90AB2P, HSP90AB3P, HSP90AB4P, HSPA12A, HSPA14, HSPA1A, HSPA1B, HSPA2, HSPA4
HSPA4L, HSPA5, HSPA8, HSPA9, HSPB1, HSPB2, HSPB3, HSPB6, HSPB7, HSPB8, HSPB9, HSPBAP1, HSPH1, HTATIP2, HTRA1, HTT, HUS1, HUWE1, HYCC1, HYCC2, HYDIN, HYKK, HYLS1, HYPK, IARS1, IBTK, ICA1, ID1, ID2, IDE, IDH1, IDO1, IER2, IER5, IFI16, IFI35, IFI44, IFI44L, IFIH1, IFIT1, IFIT2, IFIT3, IFITM3, IFNGR2, IFNL4, IFT122, IFT140, IFT20, IFT27, IFT43
IFT46, IFT57, IFT80, IFT81, IFT88, IGBP1, IGF2BP1, IGF2BP2, IGF2BP3, IGFBP5, IGFN1, IGHMBP2, IK, IKBKB, IKBKE, IKBKG, IKZF3, IL10RA, IL15, IL16, IL17RE, IL18, IL1A, IL1B, IL1F10, IL1RAPL1, IL1RN, IL33, IL36A, IL36B, IL36G, IL36RN, IL37, ILDR1, ILF2, ILF3, ILK, ILKAP, ILRUN, IMPA1, IMPA2, IMPACT, IMPDH1, IMPDH2, INAVA, INCA1, INCENP, INF2, INKA1, INMT
INO80, INPP4A, INPP5B, INPP5D, INPP5E, INPP5J, INPP5K, INPPL1, INSC, INSM2, INTS11, INTS13, INTS2, INTS3, INTS4, INTS5, INTS7, INTS9, INTU, INVS, IP6K1, IP6K3, IPCEF1, IPO11, IPO13, IPO4, IPO5, IPO7, IPO8, IPO9, IPP, IPPK, IQCA1, IQCB1, IQCD, IQCG, IQCJ-SCHIP1, IQGAP1, IQSEC1, IQSEC2, IQSEC3, IQUB, IRAG1, IRAG2, IRAK1, IRAK1BP1, IRAK3, IRAK4, IREB2, IRF1
IRF2BP2, IRF3, IRF4, IRF5, IRF6, IRF7, IRF8, IRF9, IRS1, IRS2, ISCU, ISG15, ISG20, ISOC2, IST1, ISYNA1, ITCH, ITGB1BP1, ITGB3BP, ITK, ITPA, ITPKA, ITPKB, ITPKC, ITPR1, ITPRID2, ITSN2, IVL, IVNS1ABP, InSet4-G, JADE1, JAK2, JAK3, JAKMIP1, JMJD4, JMJD6, JMJD7, JMJD8, JMY, JOSD1, JOSD2, JPT1, JPT2, JTB, JUP, KALRN, KANK1, KANK2, KANK4, KANSL1
KANSL3, KARS1, KAT14, KAT2A, KAT2B, KAT5, KAT7, KATNA1, KATNAL1, KATNAL2, KATNB1, KATNBL1, KATNIP, KAZN, KBTBD13, KBTBD6, KBTBD7, KBTBD8, KCMF1, KCNA3, KCNAB1, KCNAB2, KCNAB3, KCNC3, KCNE3, KCNG3, KCNIP1, KCNIP3, KCNIP4, KCNN1, KCNN2, KCNN3, KCTD17, KCTD20, KCTD5, KCTD6, KCTD7, KDF1, KDM3A, KEAP1, KHDC3L, KHDC4, KHDRBS1, KHSRP, KIAA0513, KIAA0586, KIAA0753, KIAA1191, KIAA1217, KIF11
KIF12, KIF13A, KIF13B, KIF14, KIF15, KIF16B, KIF17, KIF18A, KIF18B, KIF19, KIF1A, KIF1B, KIF1C, KIF20A, KIF20B, KIF21A, KIF21B, KIF22, KIF23, KIF24, KIF25, KIF26A, KIF26B, KIF27, KIF2A, KIF2B, KIF2C, KIF3A, KIF3B, KIF3C, KIF4A, KIF4B, KIF5A, KIF5B, KIF5C, KIF6, KIF7, KIF9, KIFBP, KIFC1, KIFC2, KIFC3, KIN, KIT, KITLG, KIZ, KLC1, KLC2, KLC3, KLC4
KLF4, KLHDC1, KLHDC10, KLHDC3, KLHDC8B, KLHL1, KLHL10, KLHL14, KLHL2, KLHL20, KLHL21, KLHL22, KLHL24, KLHL3, KLHL4, KLHL40, KLHL41, KLHL42, KLHL5, KLHL7, KLK6, KLK8, KLKP1, KMT2E, KNL1, KNSTRN, KNTC1, KPNA1, KPNA2, KPNA3, KPNA4, KPNA5, KPNB1, KPRP, KRAS, KRIT1, KRR1, KRT1, KRT10, KRT14, KRT17, KRT18, KRT2, KRT20, KRT25, KRT27, KRT28, KRT5, KRT7, KRT71
KRT8, KSR1, KSR2, KY, KYAT1, KYNU, L1RE1, LACC1, LAGE3, LAMTOR5, LANCL1, LANCL2, LAP3, LARP1, LARP4, LARP4B, LARP6, LARS1, LAS1L, LASP1, LATS1, LATS2, LBH, LBR, LCA5, LCK, LCP1, LCP2, LDB3, LDHA, LDHAL6A, LDHB, LDHC, LDLRAP1, LECT2, LEMD2, LGALS1, LGALS13, LGALS3, LGALS7B, LGALS8, LGALS9, LGI1, LHPP, LIAT1, LIMA1, LIMCH1, LIMD1, LIMD2, LIMK1
LIMK2, LIMS3, LIN28A, LIN28B, LINC02914, LIPE, LITAF, LLGL1, LLGL2, LMCD1, LMLN, LMOD1, LMOD2, LMOD3, LNX1, LORICRIN, LOXL3, LPIN1, LPIN2, LPO, LPP, LPXN, LRAT, LRATD1, LRCH1, LRCH3, LRGUK, LRIG2, LRP1, LRP2BP, LRRC1, LRRC14, LRRC18, LRRC23, LRRC25, LRRC26, LRRC34, LRRC39, LRRC45, LRRC49, LRRC51, LRRC7, LRRCC1, LRRFIP1, LRRK1, LRRK2, LRSAM1, LRWD1, LSG1, LSM1
LSM12, LSM14A, LSM14B, LSM6, LTA4H, LTN1, LTV1, LURAP1, LUZP1, LUZP4, LXN, LY6K, LYAR, LYN, LYPD6, LYPLA1, LYPLA2, LYPLAL1, LYST, LZTFL1, LZTS1, LZTS2, LZTS3, M1AP, MAB21L2, MACC1, MACF1, MACIR, MAD1L1, MAD2L1, MAD2L1BP, MAD2L2, MADD, MAEA, MAEL, MAF1, MAFIP, MAGEA1, MAGEA11, MAGEB18, MAGEB4, MAGEC1, MAGEC2, MAGED1, MAGEE1, MAGEL2, MAGI2, MAGOH, MAK, MAL2
MALT1, MAN2C1, MAP10, MAP1A, MAP1B, MAP1LC3A, MAP1LC3B, MAP1LC3B2, MAP1LC3C, MAP1S, MAP2, MAP2K1, MAP2K2, MAP2K4, MAP2K6, MAP2K7, MAP3K11, MAP3K12, MAP3K13, MAP3K14, MAP3K2, MAP3K20, MAP3K4, MAP3K5, MAP3K7, MAP3K8, MAP4, MAP4K2, MAP4K4, MAP4K5, MAP6, MAP6D1, MAP7, MAP7D1, MAP7D2, MAP7D3, MAP9, MAPK1, MAPK10, MAPK11, MAPK12, MAPK14, MAPK15, MAPK3, MAPK4, MAPK6, MAPK7, MAPK8, MAPK8IP1, MAPK8IP2
MAPK8IP3, MAPK9, MAPKAP1, MAPKAPK2, MAPKAPK3, MAPKAPK5, MAPKBP1, MAPRE1, MAPRE2, MAPRE3, MAPT, MARCHF2, MARCHF7, MARCKS, MARCKSL1, MARK1, MARK2, MARK3, MARK4, MARS1, MARVELD1, MAST1, MAST2, MAST3, MAST4, MASTL, MATCAP1, MATK, MB, MBIP, MBLAC1, MBNL1, MBNL2, MBNL3, MBTPS2, MCC, MCF2, MCF2L, MCL1, MCPH1, MCRIP1, MCRIP2, MCRS1, MCTS1, MCTS2, MDFI, MDH1, MDM1, MDM2, MDN1
ME1, MEAK7, MECOM, MECR, MED15, MED28, MEDAG, MEF2C, MEFV, MEIOB, MEIOC, MEIS2, MEOX1, METAP1, METAP2, METTL13, METTL16, METTL18, METTL21A, METTL21C, METTL23, METTL2A, METTL2B, METTL3, METTL4, METTL6, MEX3A, MEX3B, MEX3C, MEX3D, MFAP3L, MFHAS1, MFI, MFN1, MGAT1, MGLL, MIB1, MIB2, MICA, MICAL1, MICAL2, MICAL3, MICALL1, MICALL2, MID1, MID1IP1, MID2, MIDN, MIEN1, MIER1

Category: Cytoplasm (part 1 of 2)